Hypothetical illustration of the mechanism involved in the protective effect of carnosine in preventing zinc-induced neuronal death
The Role of Zinc in the Development of Vascular Dementia and Parkinson’s Disease and the Potential of Carnosine as Their Therapeutic Agent. Dai Mizuno, et al. Biomedicines. 2024 Jun;12(6). PMC11201809, F3

Hypothetical illustration of the mechanism involved in the protective effect of carnosine in preventing zinc-induced neuronal death. Zn2+ is secreted from presynaptic vesicles into the synaptic cleft during ischaemia. Excess Zn2+ translocates into the cell and can cause a disruption in Ca2+ homeostasis; mitochondrial energy failure; endoplasmic reticulum (ER); oxidative stress; and, consequently, apoptotic neuronal death. The co-exposure of Cu2+, which is secreted with Zn2+ during ischaemia, potentiates these effects. Zn2+ chelators (Ca-EDTA), Ca2+ channel blockers (Al3+ and nimodipine), energy substrates (pyruvate and citrate), the SAPK/JNK signalling pathway inhibitor (SP600125), and antioxidants (HSA-Trx) inhibit these pathways. Carnosine (Car) inhibits the ER-stress-related, Ca2+-related gene (Arc)-related apoptotic, and reactive oxygen species (ROS) pathways. Carnosine is secreted from glial cells in response to glutamate and Zn2+ stimulation and protects neurons from Zn2+ neurotoxicity. The solid and dotted lines in the figure represent the movement of substances and the pathways of cell death, respectively

Possible Homo sapiens genes, matched automatically to the figure's text: CASR, CXADR, PRKAR1A, SPG7, NR1I3, TRIM13, CXADRP1, IGKV2D-18, ARC, NOL3, EIF2AK3, ATP8A2, ATF4, MAPK8, MAPK9, MAPK10, MAP3K11, SPRR1A, PPP1R15A, DDIT3, JUN
